Pathway: L-isoleucine biosynthesis
Organism: Roseiflexus castenholzii (strain DSM 13941 / HLO8)

Class: Amino-acid biosynthesis

Sub-pathway: L-isoleucine from 2-oxobutanoate
Step 2 of 4: Ketol-acid reductoisomerase (NADP(+)), gene ilvC (Rcas_1555), UniProt A7NJH8, EC 1.1.1.86
  (2R)-2,3-dihydroxy-3-methylbutanoate + NADP(+) = (2S)-2-acetolactate + NADPH + H(+) [RHEA:22068]
  (2R,3R)-2,3-dihydroxy-3-methylpentanoate + NADP(+) = (S)-2-ethyl-2-hydroxy-3-oxobutanoate + NADPH + H(+) [RHEA:13493]
  Cofactors: Mg(2+)
  Function: Involved in the biosynthesis of branched-chain amino acids (BCAA). Catalyzes an alkyl-migration followed by a ketol-acid reduction of (S)-2-acetolactate (S2AL) to yield (R)-2,3-dihydroxy-isovalerate. In the isomerase reaction, S2AL is rearranged via a Mg-dependent methyl migration to produce 3-hydroxy-3-methyl-2-ketobutyrate (HMKB). In the reductase reaction, this 2-ketoacid undergoes a metal-dependent reduction by NADPH to yield (R)-2,3-dihydroxy-isovalerate.
  Evidence for the pathway: by sequence model
Step 3 of 4: Dihydroxy-acid dehydratase, gene ilvD (Rcas_2979), UniProt A7NNA3, EC 4.2.1.9
  (2R)-2,3-dihydroxy-3-methylbutanoate => 3-methyl-2-oxobutanoate + H2O [RHEA:24809]
  (2R,3R)-2,3-dihydroxy-3-methylpentanoate => (S)-3-methyl-2-oxopentanoate + H2O [RHEA:27694]
  Cofactors: [2Fe-2S] cluster, Mg(2+)
  Evidence for the pathway: by sequence model
